Regulon: PdxR2 regulon
Species: Salmonella typhimurium LT2
Database: RegPrecise 3
Biological process: Pyridoxine/pyridoxal homeostasis
Effector: Pyridoxal-5-phosphate
Regulator family: GntR/MocR
Regulator locus tag: STM2436
Regulog: PdxR2 - Enterobacteriales
Regulator type: Transcription factor
Size: 4 genes in 2 operons
Method: comparative genomics reconstruction; positions are relative to the first gene's start codon

Regulated operons:
Operon pdxR2-COG0518
  Sites: ATTGTCATATGCTAAA at -39 (score 5.3); TTTGTCATAGGTCAAT at -17 (score 5.6)
  pdxR2 (STM2436): Predicted transcriptional regulator of pyridoxine metabolism, GntR/MocR family
  COG0518 (STM2437): Putative glutamine amidotransferase-like protein
Operon pdxK-pdxZ
  Sites: ATTGACCTATGACAAA at -81 (score 5.6); TTTAGCATATGACAAT at -59 (score 5.3)
  pdxK (STM2435): Pyridoxal kinase (EC 2.7.1.35)
  pdxZ (STM2434): Short hypothetical protein in pyridoxine metabolism
